MNXR146666: UDP-N-acetylmuramoylalanine D-glutamate ligase

Reaction: D-glutamate + ATP + UDP-N-acetyl-alpha-D-muramoyl-L-alanine = ADP + UDP-N-acetyl-alpha-D-muramoyl-L-alanyl-D-glutamate + phosphate + H2O
Not balanced or not checked.

The same reaction in each source database:
- ModelSEED rxn11252 (UDP-N-acetylmuramoylalanine D-glutamate ligase; rll_264): ATP + D-Glutamate + UDP-N-acetylmuramoyl-L-alanine = H2O + ADP + Phosphate + UDP-N-acetylmuramoyl-L-alanyl-D-glutamate
